MNXR100602: Heptosyltransferase I (LPS core synthesis)

Reaction: ADP-L-glycero-beta-D-manno-heptose (MNXM1108522) + alpha-Kdo-(2->4)-alpha-Kdo-(2->6)-lipid A (E. coli) (MNXM730505) = H(+) (MNXM1) + L-alpha-D-Hep-(1->5)-[alpha-Kdo-(2->4)]-alpha-Kdo-(2->6)-lipid A (E. coli) (MNXM2680) + ADP (MNXM40333)
Mass and charge balanced.
EC numbers: 2.4; 2.4.-.-; 2.4.99.23 (lipopolysaccharide heptosyltransferase I)

The same reaction in each source database:
- BiGG HEPT1 (Heptosyltransferase I (LPS core synthesis)): ADP C10H12N5O10P2 + H+ + Heptosyl-kdo2-lipidA = ADP-L-glycero-D-manno-heptose + KDO(2)-lipid (A)
- MetaCyc RXN0-5118: ADP-L-glycero-beta-D-manno-heptose + alpha-D-Kdo-(2->4)-alpha-D-Kdo-(2->6)-lipid A (E. coli) => alpha-Hep-(1->5)-[alpha-Kdo-(2->4)]-alpha-Kdo-(2->6)-lipid A (E. coli) + ADP + H+
- Rhea 28402: alpha-Kdo-(2->4)-alpha-Kdo-(2->6)-lipid A (E. coli) + ADP-L-glycero-beta-D-manno-heptose = L-alpha-D-Hep-(1->5)-[alpha-Kdo-(2->4)]-alpha-Kdo-(2->6)-lipid A (E. coli) + ADP + H(+)
- ModelSEED rxn08710 (RXN0-5118.c; heptosyltransferase I (LPS core synthesis)): kdo2-lipid a + ADP-L-glycero-D-manno-heptose = ADP + heptosyl-kdo2-lipidA
- ModelSEED rxn26101 (RXN0-5118.p; heptosyltransferase I (LPS core synthesis)): kdo2-lipid a + ADP-L-glycero-D-manno-heptose = ADP + heptosyl-kdo2-lipidA
